# Plant hormone signal transduction
KEGG reference pathway map04075
Class: Environmental Information Processing > Signal transduction

[Interactions and regulation]
Indole-3-acetate is linked to TIR1/AFB2_3/GRH1 and the complex of TMK + ABP (relation type not given).
TIR1/AFB2_3/GRH1 inhibits IAA by ubiquitination.
IAA dissociates from ARF.
ARF induces expression of IAA, GH3 and SAUR.
TMK activates PMA1, IAA and MKK4_5 by phosphorylation.
TMK inhibits TAA1 and PP2C by phosphorylation.
MKK4_5 activates MPK3/MPK6 by phosphorylation.
Zeatin/N6-(Delta2-Isopentenyl)-adenine/Dihydrozeatin is linked to AHK2_3_4 (relation type not given).
AHK2_3_4 activates AHP by phosphorylation.
AHP activates ARR-B by phosphorylation.
ARR-B induces expression of ARR-A.
Gibberellin A1/Gibberellin A4 is linked to GID1 (relation type not given).
GID1 activates DELLA.
DELLA dissociates from PIF/PIF3 and SPT.
PIF/PIF3 represses expression of GATA21_22.
GID2 inhibits DELLA by ubiquitination.
Abscisate is linked to PYL (relation type not given).
PYL inhibits PP2C.
PP2C inhibits SNRK2 by dephosphorylation.
SNRK2 activates ABF.
Ethylene is linked to ETR (relation type not given).
ETR activates CTR1.
CTR1 indirectly inhibits MKK4_5.
MKK4_5 activates MPK6 by phosphorylation.
MPK6 indirectly activates EIN2.
EIN2 activates EIN3.
EIN3 activates ERF1/ERF2.
EBF1_2 inhibits EIN3 by ubiquitination.
Brassinolide is linked to BRI1 (relation type not given).
The complex of BRI1 + BAK1 activates BSK by phosphorylation.
The complex of BRI1 + BAK1 dissociates from BKI1.
BSK activates BSU1.
BSU1 inhibits ASK6_7_9.
ASK6_7_9 inhibits BZR1_2 by phosphorylation.
BZR1_2 induces expression of TCH4 and CYCD3.
(-)-Jasmonoyl-L-isoleucine is linked to COI-1 (relation type not given).
COI-1 inhibits JAZ by ubiquitination.
JAZ dissociates from MYC2.
MYC2 induces expression of ORCA2_3.
Salicylate is linked to NPR1 (relation type not given).
NPR1 activates TGA.
TGA induces expression of PR1.
PSK activates the complex of PSKR1/PSKR2 + BAK1 + CALM.
PSKR1/PSKR2 activates CPK.
PSKR1/PSKR2 activates CNGC17 via 3',5'-Cyclic GMP.
CPK activates glnA by phosphorylation.
CNGC17 is linked to Potassium cation (relation type not given).
CNGC17 activates CALM via Calcium cation.
CALM activates YUCCA.
The complex of PSKR1/PSKR2 + BAK1 binds PMA1.
PMA1 is linked to H+ (relation type not given).

[Orthologs on the map]
receptor protein kinase TMK (TMK, K00924) [EC 2.7.11.1]
H+-transporting ATPase (PMA1, PMA2, K01535) [EC 7.1.2.1]: budding yeast PMA1, PMA2
glutamine synthetase (glnA, GLUL, K01915) [EC 6.3.1.2]: human GLUL; budding yeast GLN1; E. coli glnA
calmodulin (CALM, K02183): human CALML6, CALML5, CALM1, CALM2, CALM3, CALML3, CALML4; budding yeast CMD1
indole-3-pyruvate monooxygenase (YUCCA, K11816) [EC 1.14.13.168]
phytochrome-interacting factor 3 (PIF3, K12126)
calcium-dependent protein kinase (CPK, K13412) [EC 2.7.11.1]
mitogen-activated protein kinase kinase 4/5 (MKK4_5, K13413) [EC 2.7.12.2]
protein brassinosteroid insensitive 1 (BRI1, K13415) [EC 2.7.10.1, 2.7.11.1]
brassinosteroid insensitive 1-associated receptor kinase 1 (BAK1, K13416) [EC 2.7.10.1, 2.7.11.1]
transcription factor MYC2 (MYC2, K13422)
pathogenesis-related protein 1 (PR1, K13449)
coronatine-insensitive protein 1 (COI-1, K13463)
jasmonate ZIM domain-containing protein (JAZ, K13464)
auxin influx carrier (AUX1 LAX family) (AUX1, LAX, K13946)
transcription factor TGA (TGA, K14431)
ABA responsive element binding factor (ABF, K14432)
auxin-responsive protein IAA (IAA, K14484)
transport inhibitor response 1 (TIR1, K14485)
auxin response factor (ARF, K14486)
auxin responsive GH3 gene family (GH3, K14487)
SAUR family protein (SAUR, K14488)
arabidopsis histidine kinase 2/3/4 (cytokinin receptor) (AHK2_3_4, K14489) [EC 2.7.13.3]
histidine-containing phosphotransfer peotein (AHP, K14490)
GARP family transcription factor, ARR-B subfamily (ARR-B, K14491)
two-component response regulator ARR-A family (ARR-A, K14492)
gibberellin receptor GID1 (GID1, K14493) [EC 3.-.-.-]
DELLA protein (DELLA, K14494)
F-box protein GID2 (GID2, SLY1, K14495)
abscisic acid receptor PYR/PYL family (PYL, K14496)
protein phosphatase 2C (PP2C, K14497) [EC 3.1.3.16]
serine/threonine-protein kinase SRK2 (SNRK2, K14498) [EC 2.7.11.1]
BRI1 kinase inhibitor 1 (BKI1, K14499)
BR-signaling kinase (BSK, K14500) [EC 2.7.11.1]
serine/threonine-protein phosphatase BSU1 (BSU1, K14501) [EC 3.1.3.16]
shaggy-related protein kinase (protein brassinosteroid insensitive 2) (ASK6_7_9, BIN2, K14502) [EC 2.7.11.1]
brassinosteroid resistant 1/2 (BZR1_2, K14503)
xyloglucan:xyloglucosyl transferase TCH4 (TCH4, K14504) [EC 2.4.1.207]
cyclin D3, plant (CYCD3, K14505)
jasmonic acid-amino synthetase (JAR1_4_6, K14506) [EC 6.3.2.52]
AP2-domain DNA-binding protein ORCA2/3 (ORCA2_3, K14507)
regulatory protein NPR1 (NPR1, K14508)
ethylene receptor (ETR, ERS, K14509) [EC 2.7.13.-]
serine/threonine-protein kinase CTR1 (CTR1, K14510) [EC 2.7.11.1]
mitogen-activated protein kinase 6 (MPK6, K14512) [EC 2.7.11.24]
ethylene-insensitive protein 2 (EIN2, K14513)
ethylene-insensitive protein 3 (EIN3, K14514)
EIN3-binding F-box protein (EBF1_2, K14515)
ethylene-responsive transcription factor 1 (ERF1, K14516)
ethylene-responsive transcription factor 2 (ERF2, K14517)
phytochrome-interacting factor (PIF, PIL, K16189)
L-tryptophan---pyruvate aminotransferase (TAA1, K16903) [EC 2.6.1.99]
mitogen-activated protein kinase 3 (MPK3, K20536) [EC 2.7.11.24]
auxin-binding protein (ABP, K27415)
phytosulfokine receptor 1 (PSKR1, K27625) [EC 2.7.11.1, 4.6.1.2]
phytosulfokine receptor 2 (PSKR2, K27626) [EC 2.7.11.1]
phytosulfokine (PSK, K27627)
U-box domain-containing protein 12/13/14 (PUB12_13_14, K27628) [EC 2.3.2.27]
cyclic nucleotide gated channel 17 (CNGC17, K27629)
protein auxin signaling F-box 2/3 (AFB2_3, K27740)
GRR1-like protein 1 (GRH1, AFB1, K27741)
GATA transcription factor 21/22 (GATA21_22, GNC, K28360)
transcription factor SPT/ALC (SPT, ALC, K28361)

[Compounds]
Calcium cation (C00076)
H+ (C00080)
Potassium cation (C00238)
Zeatin (C00371)
Salicylate (C00805)
Gibberellin A1 (C00859)
3',5'-Cyclic GMP (C00942)
Indole-3-acetate (C00954)
Dihydrozeatin (C02029)
N6-(Delta2-Isopentenyl)-adenine (C04083)
Abscisate (C06082)
Ethylene (C06547)
(-)-Jasmonic acid (C08491)
Brassinolide (C08814)
Gibberellin A4 (C11864)
(-)-Jasmonoyl-L-isoleucine (C18699)

[Related pathways]
Cysteine and methionine metabolism (map00270)
Phenylalanine metabolism (map00360)
Tryptophan metabolism (map00380)
alpha-Linolenic acid metabolism (map00592)
Indole alkaloid biosynthesis (map00901)
Monoterpenoid biosynthesis (map00902)
Diterpenoid biosynthesis (map00904)
Brassinosteroid biosynthesis (map00905)
Carotenoid biosynthesis (map00906)
Zeatin biosynthesis (map00908)
Ubiquitin mediated proteolysis (map04120)

[Cross-references]
GO: 0009734 0009736 0009738 0009742 0009867 0009873 0010476

[References]
Chapman EJ and Estelle M. Mechanism of auxin-regulated gene expression in plants. Annu Rev Genet 43:265-85 (2009) doi:10.1146/annurev-genet-102108-134148
Brenner WG et al. Immediate-early and delayed cytokinin response genes of Arabidopsis thaliana identified by genome-wide expression profiling reveal novel cytokinin-sensitive processes and suggest cytokinin action through transcriptional cascades. Plant J 44:314-33 (2005) doi:10.1111/j.1365-313X.2005.02530.x
Mason MG et al. Multiple type-B response regulators mediate cytokinin signal transduction in Arabidopsis. Plant Cell 17:3007-18 (2005) doi:10.1105/tpc.105.035451
Harberd NP et al. The angiosperm gibberellin-GID1-DELLA growth regulatory mechanism: how an "inhibitor of an inhibitor" enables flexible response to fluctuating environments. Plant Cell 21:1328-39 (2009) doi:10.1105/tpc.109.066969
Hirano K et al. The GID1-mediated gibberellin perception mechanism is conserved in the Lycophyte Selaginella moellendorffii but not in the Bryophyte Physcomitrella patens. Plant Cell 19:3058-79 (2007) doi:10.1105/tpc.107.051524
Umezawa T et al. Type 2C protein phosphatases directly regulate abscisic acid-activated protein kinases in Arabidopsis. Proc Natl Acad Sci U S A 106:17588-93 (2009) doi:10.1073/pnas.0907095106
Chen YF et al. Ethylene signal transduction. Ann Bot 95:901-15 (2005) doi:10.1093/aob/mci100
Ouaked F et al. A MAPK pathway mediates ethylene signaling in plants. EMBO J 22:1282-8 (2003) doi:10.1093/emboj/cdg131
Kim TW and Wang ZY. Brassinosteroid signal transduction from receptor kinases to transcription factors. Annu Rev Plant Biol 61:681-704 (2010) doi:10.1146/annurev.arplant.043008.092057
Kim TW et al. Brassinosteroid signal transduction from cell-surface receptor kinases to nuclear transcription factors. Nat Cell Biol 11:1254-60 (2009) doi:10.1038/ncb1970
Pauwels L et al. NINJA connects the co-repressor TOPLESS to jasmonate signalling. Nature 464:788-91 (2010) doi:10.1038/nature08854
Katsir L et al. Jasmonate signaling: a conserved mechanism of hormone sensing. Curr Opin Plant Biol 11:428-35 (2008) doi:10.1016/j.pbi.2008.05.004
Johnson C et al. Salicylic acid and NPR1 induce the recruitment of trans-activating TGA factors to a defense gene promoter in Arabidopsis. Plant Cell 15:1846-58 (2003) doi:10.1105/tpc.012211
Schwechheimer C. Gibberellin signaling in plants - the extended version. Front Plant Sci 2:107 (2011) doi:10.3389/fpls.2011.00107
Sun TP. The molecular mechanism and evolution of the GA-GID1-DELLA signaling module in plants. Curr Biol 21:R338-45 (2011) doi:10.1016/j.cub.2011.02.036
PubMed ids linked to this entry: 12628921, 12897257, 15753119, 16212609, 16227453, 17965273, 18583180, 19470587, 19686081, 19734888, 19805022, 20192752, 20360743, 21549956, 22645560
